# NHLH2 (nescient helix-loop-helix 2)

Organism: Homo sapiens
Source: CollecTRI2
Regulator class: DNA-binding transcription factor
Content: signed links from curated resources and from text mining of abstracts (ExTRI2); counts in brackets are statements of an increase or a decrease

Activated targets (13):
- ASCL1 (achaete-scute family bHLH transcription factor 1): ExTRI2, TRRUST, SIGNOR (8 up, 2 down); PMID 21573214, 26156403
- FSHB (follicle stimulating hormone subunit beta): ExTRI2; PMID 10554315
- GNRH1 (gonadotropin releasing hormone 1): ExTRI2 (2 up, 0 down); PMID 23785158, 17717072, 15470499
- GNRHR (gonadotropin releasing hormone receptor): ExTRI2; PMID 17717072
- KISS1 (KiSS-1 metastasis suppressor): ExTRI2 (2 up, 0 down); PMID 34494548
- LEP (leptin): ExTRI2; PMID 20808804
- MAOA (monoamine oxidase A): ExTRI2, TRRUST, SIGNOR (4 up, 0 down); PMID 22169038, 26196864
- MC4R (melanocortin 4 receptor): ExTRI2 (4 up, 0 down); PMID 21664420, 35066646, 16710097
- NDN (necdin, MAGE family member): ExTRI2, GOA, NTNU Curated; PMID 15470499
- PCSK1 (proprotein convertase subtilisin/kexin type 1): ExTRI2 (3 up, 0 down); PMID 27941249, 18356286, 34675088, 17485352
- POMC (proopiomelanocortin): ExTRI2 (4 up, 0 down); PMID 14701669, 17532796, 23785158, 17485352, 32168170
- TAC3 (tachykinin precursor 3): ExTRI2; PMID 34494548
- TRH (thyrotropin releasing hormone): ExTRI2 (2 up, 0 down); PMID 17532796, 14701669, 17485352

Repressed targets (1):
- HES1 (hes family bHLH transcription factor 1): TRRUST, SIGNOR (0 up, 4 down); PMID 21573214

Targets with no sign in the literature, given a positive sign by the database's default rules (2):
- PCSK2 (proprotein convertase subtilisin/kexin type 2): ExTRI2; PMID 17485352
- STAMBP (STAM binding protein): ExTRI2; PMID 14701669
